Organism: Haemophilus influenzae (strain 86-028NP)

Sub-pathway: acetyl-CoA from acetate
Step 1 of 2: Acetate kinase, gene ackA (NTHI1375), UniProt Q4QL95, EC 2.7.2.1
  acetate + ATP = acetyl phosphate + ADP [RHEA:11352]
  Cofactors: Mg(2+), Mn(2+)
  Location: Cytoplasm
  Function: Catalyzes the formation of acetyl phosphate from acetate and ATP. Can also catalyze the reverse reaction.
  Evidence for the pathway: by sequence model

Pathway: acetyl-CoA biosynthesis (metabolic intermediate biosynthesis) in Haemophilus influenzae (strain 86-028NP).
